A compound

Properties
  Formula: C16H28N4O6
  Exact mass: 372.2009
  Mol weight: 372.42

Reactions
  ATP + Pre-putrebactin <=> AMP + Diphosphate + this compound (R13316, EC 6.3.2.63)
  2 ATP + 2 N1-Hydroxy-N1-succinylputrescine <=> 2 AMP + 2 Diphosphate + this compound (R13317, EC 6.3.2.63)

Pathways
  Biosynthesis of various siderophores (map00975)
  Metabolic pathways (map01100)
  Biosynthesis of secondary metabolites (map01110)

This compound is Putrebactin.
KEGG compound C22913
Also called: 1,11-dihydroxy-1,6,11,16-tetraazacycloicosane-2,5,12,15-tetrone

Cross-references
  PubChem: 497620264
